MNXR179950: Bc34

Reaction: diphosphate + C00459_biomass = dTTP
Not balanced or not checked.
Compounds:
- diphosphate (MNXM11; chebi:33019), HO7P2, charge -3, SMILES [H]OP(=O)([O-])OP(=O)([O-])[O-]
- C00459_biomass (MNXM496873; seedM:cpd29903)
- dTTP (MNXM394; chebi:37568), C10H13N2O14P3, charge -4, SMILES CC1=CN([C@H]2C[C@H](O)[C@@H](COP(=O)([O-])OP(=O)([O-])OP(=O)([O-])[O-])O2)C(=O)NC1=O

The same reaction in each source database:
- ModelSEED rxn31635 (Bc34): TTP = PPi + C00459_biomass
